Possible Homo sapiens genes, matched automatically to the figure's text: IPMK, OCRL, IMPA2, IMPA1, INPP1, INPP5K, ISYNA1, INPP4A, INPP4B, ITPK1, MINPP1

Caption: IPs are synthesized via a lipid-dependent pathway from membrane-localized PI(4,5)P₂, which is hydrolysed by phospholipase C (PLC) to Ins(1,4,5)P₃. It can be sequentially dephosphorylated to myo-inositol or phosphorylated to generate higher-order IPs, including InsP₆ (i.e., IP6 or phytic acid) and inositol pyrophosphates. In parallel, myo-inositol can also be synthesized de novo from glucose-6-phosphate (G6P) via Ins(3)P. 1,5-InsP₈, 1,5-bisdiphosphoinositol tetrakisphosphate; 1-InsP₇, 1-diphosphoinositol pentakisphosphate; 5-InsP₇, 5-diphosphoinositol pentakisphosphate; 5-PP-Ins(1,3,4,5)P₄, 5-diphosphoinositol(1,3–5)tetrakisphosphate; DG, diacylglycerol; DIPP, diphosphoinositol polyphosphate phosphohydrolase; G6P, glucose 6-phosphate; GLUTs, glucose transporters; HKs, hexokinases; IMPA1/2, inositol monophosphatase 1/2; INPP1, inositol polyphosphate 1-phosphatase; INPP3, inositol polyphosphate 3-phosphatase; INPP4A/B, inositol polyphosphate 4-phosphatase A/B; INPP5K, inositol polyphosphate 5-phosphatase K; INPP5s, inositol polyphosphate 5-phosphatases; Ins(1,3,4)P₃, inositol 1,3,4-trisphosphate; Ins(1,3,4,5)P₄, inositol 1,3,4,5-tetrakisphosphate; Ins(1,3,4,5,6)P₅, inositol 1,3,4,5,6-pentakisphosphate; Ins(1,3,4,6)P₄, inositol 1,3,4,6-tetrakisphosphate; Ins(1,4)P₂, inositol 1,4-bisphosphate; Ins(1,4,5)P₃, inositol 1,4,5-trisphosphate; Ins(1,4,5,6)P₄, inositol 1,4,5,6-tetrakisphosphate; Ins(3,4)P₂, inositol 3,4-bisphosphate; Ins3P, inositol 3-phosphate; Ins4P, inositol 4-phosphate; InsP₆, inositol hexakisphosphate (phytic acid); IP5-2K, inositol pentakisphosphate 2-kinase; IP6Ks, inositol hexakisphosphate kinases; IPMK, inositol polyphosphate multikinase; IPPK1, inositol pentakisphosphate 2-kinase; ISYNA1, inositol-3-phosphate synthase 1; ITPK1, inositol-tetrakisphosphate 1-kinase; ITPKs, inositol-tetrakisphosphate kinases; MINPP1, multiple inositol polyphosphate phosphatase 1; OCRL, oculocerebrorenal syndrome of Lowe protein (inositol polyphosphate 5-phosphatase OCRL); PI(4,5)P₂, phosphatidylinositol 4,5-bisphosphate; PLC, phospholipase C; PPIP5K, diphosphoinositol pentakisphosphate kinase; SMIT1/2, sodium/myo-inositol cotransporter 1/2
Paper: Physiological roles of phosphoinositides and inositol phosphates: Implications for metabolic dysfunction-associated steatotic liver disease. Zhili Cheng, et al. Clin Sci (Lond). 2025 Oct 08;139(19). PMC12599262, F1
Pathway figure: Biosynthesis of inositol phosphates (IPs) and pyrophosphates
